Class: G protein-coupled receptor

Members:
1. PrRP receptor: PRLHR (prolactin releasing hormone receptor)

Target family: Prolactin-releasing peptide receptor